Cytoscape pathway visualizations of lipid metabolites modulated by navy bean, rice bran, or navy bean + rice bran consumption
Navy Bean and Rice Bran Intake Alters the Plasma Metabolome of Children at Risk for Cardiovascular Disease. Katherine J. Li, et al. Front Nutr. 2017;4:71. PMC5786740, Figure 3

Cytoscape pathway visualizations of lipid metabolites modulated by navy bean, rice bran, or navy bean + rice bran consumption. Lipid metabolites modulated by navy bean, rice bran, or navy bean + rice bran consumption for 4 weeks compared to control is shown in panels A,C,E respectively. Lipid metabolites modulated by navy bean, rice bran, or navy bean + rice bran consumption for 4 weeks compared to respective baseline is shown in panels B,D,F respectively. Nodes in red and blue represent significantly increased and decreased metabolites, respectively, compared to control or baseline (p ≤ 0.05). For each metabolite, the node diameter is proportional to the magnitude of the fold difference/change. Numerical values within nodes indicate the calculated pathway enrichment score. Pathways with enrichment scores greater than 1 were defined as being important contributors to overall dietary group differences (visualized in red/yellow).
